MCEMP1 (Homo sapiens): relations recorded in Comparative Toxicogenomics Database

MCEMP1 is affected by 2,3,7,8-tetrachlorodibenzodioxine [PMID 27913140]; FREE Fe [PMID 20368581]; Iron [PMID 20368581]; S-(1,2-dichlorovinyl)-L-cysteine [PMID 35811015]; Vitamin D metabolite [PMID 20368581]; aflatoxin B1 [PMID 22100608]; all-trans-retinoic acid [PMID 33167477]; alpha phellandrene [PMID 25075043]; benzene [PMID 19162166]; benzo[a]pyrene [PMID 27901495]; beta-naphthoflavone [PMID 32858204]; cisplatin [PMID 27594783]; cobalt dichloride [PMID 23052192]; lipopolysaccharide [PMID 35811015]; pioglitazone [PMID 30031879].